[histone H3]-lysine36 N-dimethyltransferase
EC 2.1.1.357
Class: Transferases > Transferring one-carbon groups > Methyltransferases
Systematic name: S-adenosyl-L-methionine:[histone H3]-L-lysine36 N6-dimethyltransferase
Also called: KMT3B (gene name); KMT3C (gene name); NSD2 (gene name); SETMAR (gene name); WHSC1 (gene name)

[Reaction]
2 S-adenosyl-L-methionine + a [histone H3]-L-lysine36 = 2 S-adenosyl-L-homocysteine + a [histone H3]-N6,N6-dimethyl-L-lysine36 (overall reaction)
(1a) S-adenosyl-L-methionine + a [histone H3]-L-lysine36 = S-adenosyl-L-homocysteine + a [histone H3]-N6-methyl-L-lysine36
(1b) S-adenosyl-L-methionine + a [histone H3]-N6-methyl-L-lysine36 = S-adenosyl-L-homocysteine + a [histone H3]-N6,N6-dimethyl-L-lysine36

[Reactions in KEGG]
Protein lysine + S-Adenosyl-L-methionine <=> Protein N6-methyl-L-lysine + S-Adenosyl-L-homocysteine (R03875)
S-Adenosyl-L-methionine + Protein N6-methyl-L-lysine <=> S-Adenosyl-L-homocysteine + Protein N6,N6-dimethyl-L-lysine (R04866)

[Substrates]
S-adenosyl-L-methionine; [histone H3]-L-lysine36; [histone H3]-N6-methyl-L-lysine36

[Products]
S-adenosyl-L-homocysteine; [histone H3]-N6,N6-dimethyl-L-lysine36; [histone H3]-N6-methyl-L-lysine36

[Pathways]
Lysine degradation (map00310)
Metabolic pathways (map01100)

[Comment]
This entry describes a group of metazoan enzymes that catalyse two successive methylations of lysine36 of histone H3 (H3K36), forming mono- and dimethylated forms. These modifications influence the binding of chromatin-associated proteins. Some enzymes can catalyse three methylations, forming a trimethylated form; these enzymes are classified under EC 2.1.1.359, [histone H3]-lysine36 N-trimethyltransferase.

[Orthologs]
[histone H3]-lysine4/36 N-trimethyltransferase SMYD (SMYD, K11426): human SMYD1, SMYD2, SMYD3; Arabidopsis SDG37
[histone H3]-lysine36 N-dimethyltransferase SETMAR (SETMAR, K11433): human SETMAR; Arabidopsis SDG20
[histone H3]-lysine36 N-dimethyltransferase NSD1 (NSD1, K15588): human NSD1
[histone H3]-lysine36 N-dimethyltransferase NSD2 (WHSC1, MMSET, K11424): human NSD2

[History]
EC 2.1.1.357 created 1976 as EC 2.1.1.43, modified 1982, modified 1983, part transferred 2019 to EC 2.1.1.357

[References]
Fnu S et al. Methylation of histone H3 lysine 36 enhances DNA repair by nonhomologous end-joining. Proc Natl Acad Sci U S A 108:540-5 (2011) PMID:21187428
Kuo AJ et al. NSD2 links dimethylation of histone H3 at lysine 36 to oncogenic programming. Mol Cell 44:609-20 (2011) PMID:22099308
Qiao Q et al. The structure of NSD1 reveals an autoregulatory mechanism underlying histone H3K36 methylation. J Biol Chem 286:8361-8 (2011) PMID:21196496
Wagner EJ and Carpenter PB. Understanding the language of Lys36 methylation at histone H3. Nat Rev Mol Cell Biol 13:115-26 (2012) PMID:22266761
